SUPT20H: pathway-derived functional interactions
Reactome functional interaction network. Organism: Homo sapiens.

- SUPT20H acts on [expression control] FANK1, ZNF595, ZNF718.
- SUPT20H is acted on by [expression control] EP300.
- SUPT20H is functionally linked, without direction, to [same complex] ATXN7, ATXN7L3, ENY2, KAT2A, SAP130, SGF29, SUPT3H, SUPT7L, TADA1, TADA2B, TADA3, TAF10, TAF12, TAF5L, TAF6L, TAF9, TRRAP, USP22.